Reaction: H(+) (MNXM1) + (R)-(+)-citronellal (MNXM5387) + NADPH (MNXM738702) = NADP(+) (MNXM5) + (+)-isomenthol (MNXM9354)
Mass and charge balanced.

The same reaction in each source database:
- ModelSEED: NADP + (+)-isomenthol = NADPH + H+ + (R)-(+)-Citronellal

Names: alcohol dehydrogenase [NAD(P)+]; ALCOHOL-DEHYDROGENASE-NADP+-RXN.c.metaexp.CPD-12885_CPD-4944_NADP_NADPH; alcohol dehydrogenase [NAD(P)]; alcohol:NAD(P)+ oxidoreductase; aldehyde reductase (NADPH/NADH); retinal reductase; alcohol dehydrogenase [NAD(P)(+)]
EC numbers: 1.1.1.71 (alcohol dehydrogenase [NAD(P)(+)])
Source identifiers: ModelSEED rxn35953
MetaNetX MNXR181288
